Reaction: 1-(beta-D-Ribofuranosyl)-1,4-dihydronicotinamide + 3-(4,5-Dimethylthiazolyl)-2,5-diphenyltetrazolium bromide <-> N-Ribosylnicotinamide + Reduced 3-(4,5-Dimethylthiazolyl)-2,5-diphenyltetrazolium bromide (SABIO-RK)

Homo sapiens: ribosyldihydronicotinamide dehydrogenase (quinone) (EC 1.10.5.1), NQO2 (P16083). Source: Catalytic properties of NAD(P)H:quinone oxidoreductase-2 (NQO2), a dihydronicotinamide riboside dependent oxidoreductase (PMID 9367528).
  - 1-(beta-D-Ribofuranosyl)-1,4-dihydronicotinamide + 3-(4,5-Dimethylthiazolyl)-2,5-diphenyltetrazolium bromide => N-Ribosylnicotinamide + Reduced 3-(4,5-Dimethylthiazolyl)-2,5-diphenyltetrazolium bromide; tissue liver; inhibited by Quercetin; rate law Competitive inhibition; recombinant; pH 7.5, 25 °C; IC50(Quercetin) 8e-08 M, concentration(Quercetin) 1e-09 to 1e-05 M, concentration(3-(4,5-Dimethylthiazolyl)-2,5-diphenyltetrazolium bromide) 0.3 mg/ml, concentration(1-(beta-D-Ribofuranosyl)-1,4-dihydronicotinamide) 0.0002 M, Ki(Quercetin) 2.1e-08 M
  - 1-(beta-D-Ribofuranosyl)-1,4-dihydronicotinamide + 3-(4,5-Dimethylthiazolyl)-2,5-diphenyltetrazolium bromide => N-Ribosylnicotinamide + Reduced 3-(4,5-Dimethylthiazolyl)-2,5-diphenyltetrazolium bromide; tissue liver; inhibited by Morin
  - 1-(beta-D-Ribofuranosyl)-1,4-dihydronicotinamide + 3-(4,5-Dimethylthiazolyl)-2,5-diphenyltetrazolium bromide => Reduced 3-(4,5-Dimethylthiazolyl)-2,5-diphenyltetrazolium bromide + N-Ribosylnicotinamide; tissue liver; inhibited by Galangin
  - 3-(4,5-Dimethylthiazolyl)-2,5-diphenyltetrazolium bromide + 1-(beta-D-Ribofuranosyl)-1,4-dihydronicotinamide => N-Ribosylnicotinamide + Reduced 3-(4,5-Dimethylthiazolyl)-2,5-diphenyltetrazolium bromide; tissue liver; inhibited by Chrysin
  - 3-(4,5-Dimethylthiazolyl)-2,5-diphenyltetrazolium bromide + 1-(beta-D-Ribofuranosyl)-1,4-dihydronicotinamide => Reduced 3-(4,5-Dimethylthiazolyl)-2,5-diphenyltetrazolium bromide + N-Ribosylnicotinamide; tissue liver; recombinant; pH 7.5, 25 °C; Km(3-(4,5-Dimethylthiazolyl)-2,5-diphenyltetrazolium bromide) 1.2e-05 ± 1e-06 M, concentration(1-(beta-D-Ribofuranosyl)-1,4-dihydronicotinamide) 0.0002 M, kcat 11 s^-1, kcat/Km(3-(4,5-Dimethylthiazolyl)-2,5-diphenyltetrazolium bromide) 9.167e+05 M^-1 s^-1